MNXR193527: reaction in the MetaNetX namespace

Reaction: beta-D-Ribf-(1->4)-alpha-D-GalNAc-(1->3)-alpha-D-GlcNAc-PP-Und (MNXM1132578) + dTDP-4-deoxy-4-[(N-acetyl-L-seryl)amino]-alpha-D-quinovose (MNXM1132580) = beta-D-Qui4N(L-SerAc)-(1->3)-beta-D-Ribf-(1->4)-alpha-D-GalNAc-(1->3)-alpha-D-GlcNAc-PP-Und (MNXM1132579) + dTDP (MNXM152) + H(+) (MNXM1)
Mass and charge balanced.
Compounds:
- beta-D-Ribf-(1->4)-alpha-D-GalNAc-(1->3)-alpha-D-GlcNAc-PP-Und (MNXM1132578; metacycM:CPD-23844), C76H124N2O21P2, charge -2, SMILES CC(=O)N[C@H]1[C@@H](O[C@H]2[C@H](O)[C@@H](CO)O[C@H](OP(=O)([O-])OP(=O)([O-])OC/C=C(/C)CC/C=C(/C)CC/C=C(/C)CC/C=C(/C)CC/C=C(/C)CC/C=C(/C)CC/C=C(/C)CC/C=C(/C)CC/C=C(/C)CC/C=C(/C)CCC=C(C)C)[C@@H]2NC(C)=O)O[C@H](CO)[C@H](O[C@@H]2O[C@H](CO)[C@@H](O)[C@H]2O)[C@@H]1O
- dTDP-4-deoxy-4-[(N-acetyl-L-seryl)amino]-alpha-D-quinovose (MNXM1132580; metacycM:CPD-23846), C21H32N4O17P2, charge -2, SMILES CC(=O)N[C@@H](CO)C(=O)N[C@H]1[C@H](O)[C@@H](O)[C@@H](OP(=O)([O-])OP(=O)([O-])OC[C@H]2O[C@@H](N3C=C(C)C(=O)NC3=O)C[C@@H]2O)O[C@@H]1C
- beta-D-Qui4N(L-SerAc)-(1->3)-beta-D-Ribf-(1->4)-alpha-D-GalNAc-(1->3)-alpha-D-GlcNAc-PP-Und (MNXM1132579; metacycM:CPD-23845), C87H142N4O27P2, charge -2, SMILES CC(=O)N[C@H]1[C@@H](O[C@H]2[C@H](O)[C@@H](CO)O[C@H](OP(=O)([O-])OP(=O)([O-])OC/C=C(/C)CC/C=C(/C)CC/C=C(/C)CC/C=C(/C)CC/C=C(/C)CC/C=C(/C)CC/C=C(/C)CC/C=C(/C)CC/C=C(/C)CC/C=C(/C)CCC=C(C)C)[C@@H]2NC(C)=O)O[C@H](CO)[C@H](O[C@@H]2O[C@H](CO)[C@@H](O[C@@H]3O[C@H](C)[C@@H](NC(=O)[C@H](CO)NC(C)=O)[C@H](O)[C@H]3O)[C@H]2O)[C@@H]1O
- dTDP (MNXM152; chebi:58369), C10H13N2O11P2, charge -3, SMILES CC1=CN([C@H]2C[C@H](O)[C@@H](COP(=O)([O-])OP(=O)([O-])[O-])O2)C(=O)NC1=O
- H(+) (MNXM1; mnx:PROTON), H, charge 1, SMILES [H+]
EC numbers: 2.4.1

The same reaction in each source database:
- MetaCyc RXN-21918: dTDP-4-deoxy-4-[(N-acetyl-L-seryl)amino]-alpha-D-quinovose + beta-D-Ribf-(1->4)-alpha-D-GalNAc-(1->3)-alpha-D-GlcNAc-PP-Und => dTDP + beta-D-Qui4N(L-SerAc)-(1->3)-beta-D-Ribf-(1->4)-alpha-D-GalNAc-(1->3)-alpha-D-GlcNAc-PP-Und + H+
